RHEA:49208: 20S-hydroxycholecalciferol + 2 reduced [adrenodoxin] + O2 + 2 H(+) = 20S,24S-dihydroxycholecalciferol + 2 oxidized [adrenodoxin] + H2O

Participants:
- 20S-hydroxycholecalciferol [(20S)-hydroxyvitamin D3]: CHEBI:90983; formula C27H44O2, charge 0; SMILES C=C1CC[C@H](O)C/C1=C/C=C1\CCC[C@@]2(C)[C@H]1CC[C@@H]2[C@@](C)(O)CCCC(C)C
- O2 [dioxygen]: CHEBI:15379; formula O2, charge 0; SMILES O=O
- 2 x reduced [adrenodoxin]: GENERIC:9998; reactive part [2Fe-2S](1+) (CHEBI:33738)
- 2 x H(+) [hydron]: CHEBI:15378; formula H, charge 1; SMILES [H+]
- 20S,24S-dihydroxycholecalciferol [(20S,24S)-dihydroxyvitamin D3]: CHEBI:90986; formula C27H44O3, charge 0; SMILES C=C1CC[C@H](O)C/C1=C/C=C1\CCC[C@@]2(C)[C@H]1CC[C@@H]2[C@@](C)(O)CC[C@H](O)C(C)C
- H2O [water]: CHEBI:15377; formula H2O, charge 0; SMILES O
- 2 x oxidized [adrenodoxin]: GENERIC:9999; reactive part [2Fe-2S](2+) (CHEBI:33737)
Reaction SMILES (left to right): [H][C@]1([C@@](C)(O)CCCC(C)C)CC[C@@]2([H])/C(=C/C=C3/C[C@@H](O)CCC3=C)CCC[C@]12C.S1[Fe]S[Fe+]1.S1[Fe]S[Fe+]1.O=O.[H+].[H+]>>[H][C@]1([C@@](C)(O)CC[C@H](O)C(C)C)CC[C@@]2([H])/C(=C/C=C3/C[C@@H](O)CCC3=C)CCC[C@]12C.S1[Fe+]S[Fe+]1.S1[Fe+]S[Fe+]1.[H]O[H]
Status: approved, chemically balanced.

Enzymes curated in Swiss-Prot (2 proteins, 2 organisms):
- Rattus norvegicus (Rat): Cyp24a1, 1,25-dihydroxyvitamin D(3) 24-hydroxylase, mitochondrial (Q09128; physiological direction left-to-right; experimental; PMID:25727742)
- Mus musculus (Mouse): Cyp24a1, 1,25-dihydroxyvitamin D(3) 24-hydroxylase, mitochondrial (Q64441; physiological direction left-to-right; by similarity)

Literature: PMID:25727742, PMID:26367019
